MNXR110436: reaction in the MetaNetX namespace

Reaction: Jadomycin B (MNXM738469) = Jadomycin A (MNXM739953)
Not balanced or not checked.
Compounds:
- Jadomycin B (MNXM738469; keggC:C12395), C30H31NO9, charge 0, SMILES CC[C@H](C)[C@H]1C(=O)O[C@H]2C3=C(C(O)=CC(C)=C3)C3=C(C(=O)C4=C(O[C@H]5C[C@@H](O)[C@@H](O)[C@H](C)O5)C=CC=C4C3=O)N12
- Jadomycin A (MNXM739953; keggC:C18680), C24H21NO6, charge 0, SMILES CC[C@H](C)[C@H]1C(=O)O[C@H]2C3=C(C(O)=CC(C)=C3)C3=C(C(=O)C4=C(O)C=CC=C4C3=O)N12
EC numbers: 2.4.1.-

The same reaction in each source database:
- KEGG R06670: Jadomycin A <=> Jadomycin B
- ModelSEED rxn39746: Jadomycin A = Jadomycin B
